RPL34A (SGD:S000002135)
Organism: Saccharomyces cerevisiae S288C
Type: Gene Ontology causal activity model

Annotated activities:
- RPL34A acts in cytoplasmic translation [PMID 23874617]
- RPL34A acts in ribosome biogenesis [PMID 23874617]
- RPL34A has structural constituent of ribosome [PMID 23874617]
Other statements:
- RPL34A (part of preribosome, large subunit precursor) [PMID 23874617]